Organism: Homo sapiens
Source: CORUM
Cell line: human lung tissue samples and primary human lung endothelial cells
Purification: western blot
Reference: PMID 31442408

Subunits (1):
- DPEP1 (dipeptidase 1): Dipeptidase 1; 2 copies

Complex: DPEP1 homodimer
DPEP1 (Dipeptidase 1) acts as a physical adhesion receptor on the lung and liver endothelium independent of its dipeptidase activity.
Functions: plasma membrane; inflammatory response; dipeptidase activity; neutrophil migration
Drugs: Using enzyme activity experiments with enzymes purified from rat and hog tissues, it was shown that cilastatin inhibits the activity of the dipeptidase 1 (PMID: 3038022).
